Microcystin-Leucine Arginine Causes Cytotoxic Effects in Sertoli Cells Resulting in Reproductive Dysfunction in Male Mice
Microcystin-Leucine Arginine Causes Cytotoxic Effects in Sertoli Cells Resulting in Reproductive Dysfunction in Male Mice. Yabing Chen, et al. Sci Rep. 2016;6:39238. PMC5157014, F3

Ingenuity pathway analysis (IPA) was performed to describe functional relationships among miRNAs and genes based on the known associations in the databases, and some differentially expressed miRNA and mRNA were found to be associated with nonobstructive azoospermia. The value below the nodes represents fold changes of expression levels of miRNA or mRNA between the treated and control groups.

Possible Homo sapiens genes, matched automatically to the figure's text: ECT2L, DNAH7, TRIM50, ZNF761, PAG1, F2RL3, PRAP1, ELP6, CNOT8, FEZF1, INA, CDCP2, PROM2, TTN, NCAN, SF3B4
